MSL3
Organism: Homo sapiens
Modification: acetylation
Protein name: MSL complex subunit 3

Substrates and sites (the sources may list a subunit or partner of the modifying enzyme):
H4C14: Lys17 [SIGNOR; PMID 16227571]